MNXR196977: reaction in the MetaNetX namespace

Reaction: FADH2 + a (2R)-2-hydroxymalonyl-[acp] + 3 H(+) = FAD + a (2R)-2-hydroxy-3-oxopropanoyl-[acp] + H2O
Mass and charge balanced.
Compounds:
- FADH2 (MNXM1105762; chebi:58307), C27H33N9O15P2, charge -2, SMILES CC1=CC2=C(C=C1C)N(C[C@H](O)[C@H](O)[C@H](O)COP(=O)([O-])OP(=O)([O-])OC[C@H]1O[C@@H](N3C=NC4=C3N=CN=C4N)[C@H](O)[C@@H]1O)C1=C(N2)C(=O)NC(=O)N1
- a (2R)-2-hydroxymalonyl-[acp] (MNXM1562601; metacycM:2-Hydroxymalonyl-ACP), C17H26N3O12PS*2, charge -2, SMILES [*]N[C@@H](COP(=O)([O-])OCC(C)(C)[C@@H](O)C(=O)NCCC(=O)NCCSC(=O)[C@H](O)C(=O)[O-])C([*])=O
- H(+) (MNXM1; mnx:PROTON), H, charge 1, SMILES [H+]
- FAD (MNXM1364149; chebi:57692), C27H33N9O15P2, charge 0, SMILES CC1=CC2=C(C=C1C)N(C[C@H](O)[C@H](O)[C@H](O)COP(=O)(O)OP(=O)(O)OC[C@H]1O[C@@H](N3C=NC4=C3N=CN=C4N)[C@H](O)[C@@H]1O)C1=NC(=O)NC(=O)C1=N2
- a (2R)-2-hydroxy-3-oxopropanoyl-[acp] (MNXM164416; metacycM:2-hydroxy-3-oxopropanoyl-ACP), C17H27N3O11PS*2, charge -1, SMILES [*]N[C@@H](COP(=O)([O-])OCC(C)(C)[C@@H](O)C(=O)NCCC(=O)NCCSC(=O)[C@H](O)C=O)C([*])=O
- H2O (WATER; mnx:WATER), H2O, charge 0, SMILES [H]O[H]
EC numbers: 1.2.8.M1

The same reaction in each source database:
- MetaCyc RXN-16916: a (2R)-2-hydroxy-3-oxopropanoyl-[acp] + FAD + H2O => a (2R)-2-hydroxymalonyl-[acp] + FADH2
